Kulyashov2020 - Genome-Scale Metabolic Model for Geobacillus icigianus (BioModels BIOMD0000001091): Arachidonic acid metabolism
Organism: Geobacillus icigianus
2 reactions and 1 gene.
The model assigns no subsystems; reactions are grouped by the KEGG pathway of their KEGG reaction, so a group may be only a fragment of its pathway.

1. Glutathione: 15-HPETE oxidoreductase, EC 1.11.1.9
   15(S)-HPETE + 2 GSH ⇌ 15(S)-HETE + Oxidized glutathione + H2O  (cytosol)
   Genes: KFX32865.1

2. Glutathione: 5-HPETE oxidoreductase, EC 1.11.1.9
   5(S)-HPETE + 2 GSH ⇌ 5-HETE + Oxidized glutathione + H2O  (cytosol)
   Genes: KFX32865.1